Smc6 (MGI:MGI:1914491)
GO-CAM causal activity model. Organism: Mus musculus.

Other statements:
- Smc6 (located in chromosome, centromeric region (part of embryonic stem cell; existence starts and ends during mitotic anaphase)) [PMID 26919979]
- Smc6 (located in chromosome, centromeric region (part of embryonic stem cell; existence starts and ends during mitotic metaphase)) [PMID 26919979]
- Smc6 (located in chromosome, centromeric region (part of embryonic stem cell; existence starts and ends during mitotic prometaphase)) [PMID 26919979]
- Smc6 (located in mitotic spindle pole (part of embryonic stem cell)) [PMID 26919979]
- Smc6 (located in nucleus (part of embryonic stem cell; existence starts and ends during mitotic interphase)) [PMID 26919979]
- Smc6 (part of Smc5-Smc6 complex (part of embryonic stem cell)) [PMID 26919979]